Errfi1 mouse PMID:19683494
GO-CAM causal activity model. Organism: Mus musculus.

Activities:
1. activity of Errfi1 [PMID 19683494]
   is causally upstream of or within epidermal growth factor receptor signaling pathway [PMID 19683494]
2. activity of Errfi1 [PMID 19683494]
   is causally upstream of or within response to 1-oleoyl-sn-glycerol 3-phosphate [PMID 19683494]
3. activity of Errfi1 [PMID 19683494]
   is causally upstream of or within response to xenobiotic stimulus [PMID 19683494]

Gene products: Errfi1